Ortholog: peripherin-2
KEGG ortholog K17343
Symbol: PRPH2, TSPAN22

## Diseases
  Retinitis pigmentosa (H00527)
  Vitelliform macular dystrophy (H00814)
  Familial flecked retina syndrome (H00825)
  Leber congenital amaurosis (H00837)
  Central areolar choroidal dystrophy (H01768)
  Pattern dystrophies of the retinal pigment epithelium (H01890)

## Functional classification
  KEGG Orthology (KO) > Brite Hierarchies > Protein families: signaling and cellular processes > Cilium and associated proteins
  Cilium and associated proteins > Primary cilia and associated proteins > Other primary cilia associated proteins

## Genes in model organisms
  Homo sapiens (human): PRPH2
  Mus musculus (house mouse): Prph2
  Rattus norvegicus (rat): Prph2
  Danio rerio (zebrafish): prph2la, prph2b, prph2lb, prph2a

## References
  Loewen CJ et al. The role of subunit assembly in peripherin-2 targeting to rod photoreceptor disk membranes and retinitis pigmentosa. Mol Biol Cell 14:3400-13 (2003) doi:10.1091/mbc.E03-02-0077
